# Lrp10
Organism: Mus musculus
Protein name: Low-density lipoprotein receptor-related protein 10

Ligands in cell-cell communication lists:
1. App (Amyloid-beta precursor protein): listed by CellTalkDB, ConnectomeDB2025, LIANA mouse consensus; inferred from the human pair; PMID 22734645
2. Dsg2 (Desmoglein-2): listed by NicheNet v1; predicted
3. Pcdh7: listed by NicheNet v1; predicted